Type: complex
Organism: Homo sapiens

Targets:
1. [this complex] up-regulates Spliceosomal_snRNP_assembly (phenotype) (indirect). PMID 8349644

Regulator: SF3a
Identifier: SIGNOR-C345
Members: SF3A3, SF3A2, SF3A1